# BCHE homotetramer

Organism: Homo sapiens
Source: CORUM
Cell line: human blood plasma
Purification: electron microscopy; x ray scattering
Reference: PMID 30385318

Butyrylcholinesterase (EC. 3.1.1.8; BChE) is of toxicological and pharmacological importance, as it hydrolyzes numerous medicamentous and poisonous esters. In addition, it is a stoichiometric bioscavenger of toxic organophosphates It is also considered a therapeutic target against Alzheimer's disease (PMID: 30385318). The tetramer organization of BChE is unique in that the four subunits are joined at their C-termini through noncovalent contacts with a short polyproline-rich peptide.

Subunits (1):
- BCHE (butyrylcholinesterase): Cholinesterase; 4 copies

Functions: cholinesterase activity; protein tetramerization
Drugs: BuChE activity increased with age in the AD brain. Rivastigmine was found to specifically benefit executive dysfunction frequently observed in subcortical dementias. BuChE inhibition with rivastigmine correlated with improved cognition in patients with AD. Rivastigmine is a pseudo-irreversible, carbamate-type, brain-selective, dual AChE-BuChE inhibitor (PMID: 28458525). Tacrine was withdrawn from the market in 2013 due to its hepatotoxicity (PMID: 31311169).
